Organism: Mus musculus
Source: TRRUST v2
Content: regulatory links found by sentence-based text mining and checked by hand

Activated targets (2):
- Wbp1 (WW domain binding protein 1): PMID 21841196
- Hspa5 (heat shock protein family A (Hsp70) member 5): PMID 12871976, 16452489

Transcription factor: Atf6 (activating transcription factor 6)
